# Yoda1
Type: synthetic organic

Targets:
Piezo1 [Piezo1] (activator, activation; pEC50 4.8; mouse; PMID 26001275)
Piezo1 [PIEZO1] (activator, activation, selective; pEC50 4.6; human; PMID 26001275)